solute carrier family 25 (mitochondrial carrier), member 14/30
KEGG ortholog K15106
Symbol: SLC25A14_30

## Functional classification
KEGG Orthology (KO) > Brite Hierarchies > Protein families: signaling and cellular processes > Transporters
Transporters > Solute carrier family (SLC) > SLC25: Mitochondrial carrier

## Genes in model organisms
Homo sapiens (human): SLC25A30, SLC25A14
Mus musculus (house mouse): Slc25a14, Slc25a30
Drosophila melanogaster (fruit fly): Bmcp
Rattus norvegicus (rat): Slc25a30, Slc25a14
Danio rerio (zebrafish): slc25a14

## Cross-references
TC: 2.A.29.24

## References
Haguenauer A et al. A new renal mitochondrial carrier, KMCP1, is up-regulated during tubular cell regeneration and induction of antioxidant enzymes. J Biol Chem 280:22036-43 (2005) doi:10.1074/jbc.M412136200
Sanchis D et al. BMCP1, a novel mitochondrial carrier with high expression in the central nervous system of humans and rodents, and respiration uncoupling activity in recombinant  yeast. J Biol Chem 273:34611-5 (1998) PMID:9852133
